KAP123 (SGD:S000000912)
Organism: Saccharomyces cerevisiae S288C
Type: Gene Ontology causal activity model

Annotated activities:
- KAP123 acts in protein import into nucleus [mutant phenotype: PMID 11352936]
- KAP123 acts in protein import into nucleus (input RPL25) [direct assay: PMID 9321403]
- KAP123 acts in regulation of pseudohyphal growth [mutant phenotype: PMID 22043304]
- KAP123 acts in NLS-bearing protein import into nucleus [mutant phenotype: PMID 11694505]
- KAP123 has nuclear import signal receptor activity; input RPL25 [direct assay: PMID 9321403]
- KAP123 has nuclear import signal receptor activity; input RPS1A [physical interaction: PMID 9182759]
- KAP123 has nucleocytoplasmic carrier activity [direct assay: PMID 11694505]
Other statements:
- KAP123 (located in cytoplasm) [direct assay: PMID 9238021]
- KAP123 (located in cytoplasmic stress granule) [high throughput direct assay: PMID 26777405]
- KAP123 (located in nucleus) [direct assay: PMID 10684247]